Durot2008_A.Baylyi_ADP1Metabolism (BioModels MODEL1949107276): Transport reactions (part 1 of 2)
Organism: Acinetobacter baylyi ADP1
153 reactions and 157 genes.

- o2 [cytoplasm] + 8 h+ [cytoplasm] + 2 ubiquinol(40) [cytoplasm] → 2 ubiquinone(40) [cytoplasm] + 2 h2o [cytoplasm] + 8 h+ [periplasmic space]. cytochrome oxidase bo, encoded by ACIAD_RS11100 and cyoC and cyoB and cyoA.
- uridine [extracellular space] + h+ [periplasmic space] → h+ [cytoplasm] + uridine [cytoplasm]. transport of uridine [extraorganism;cytosol](secondary symport), encoded by ACIAD_RS10920.
- hexanoate [extracellular space] + h+ [periplasmic space] ⇌ h+ [cytoplasm] + hexanoate [cytoplasm]. transport of hexanoate [extraorganism;cytosol](secondary symport), encoded by ACIAD_RS03860 or ACIAD_RS06595 or ACIAD_RS12605 or ACIAD_RS15345.
- l-asparagine [extracellular space] → l-asparagine [cytoplasm]. transport of l-asparagine [extraorganism;cytosol](passive), no gene assigned.
- l-carnitine [extracellular space] + h+ [periplasmic space] → l-carnitine [cytoplasm] + h+ [cytoplasm]. transport of l-carnitine [extraorganism;cytosol](secondary symport), encoded by ACIAD_RS15655 or ACIAD_RS04660.
- adenosine [extracellular space] + h+ [periplasmic space] ⇌ h+ [cytoplasm] + adenosine [cytoplasm]. transport of adenosine [extraorganism;cytosol](secondary symport), encoded by ACIAD_RS10920.
- deoxyuridine [extracellular space] + h+ [periplasmic space] → h+ [cytoplasm] + deoxyuridine [cytoplasm]. transport of deoxyuridine [extraorganism;cytosol](secondary symport), encoded by ACIAD_RS10920.
- l-glutamine [extracellular space] → l-glutamine [cytoplasm]. transport of l-glutamine [extraorganism;cytosol](passive), no gene assigned.
- betaine [extracellular space] + h+ [periplasmic space] → h+ [cytoplasm] + betaine [cytoplasm]. transport of betaine [extraorganism;cytosol](secondary symport), encoded by ACIAD_RS15655 or ACIAD_RS04660.
- betaine [extracellular space] ⇌ betaine [cytoplasm]. transport of betaine [extraorganism;cytosol](passive), encoded by proP or ACIAD_RS04780.
- d-aspartate [extracellular space] → d-aspartate [cytoplasm]. transport of d-aspartate [extraorganism;cytosol](passive), no gene assigned.
- benzyl alcohol [extracellular space] → benzyl alcohol [cytoplasm]. transport of benzyl alcohol [extraorganism;cytosol](passive), no gene assigned.
- acetoacetate [extracellular space] → acetoacetate [cytoplasm]. transport of acetoacetate [extraorganism;cytosol](passive), no gene assigned.
- octanoate [extracellular space] + h+ [periplasmic space] ⇌ h+ [cytoplasm] + octanoate [cytoplasm]. transport of octanoate [extraorganism;cytosol](secondary symport), encoded by ACIAD_RS03860 or ACIAD_RS06595 or ACIAD_RS12605 or ACIAD_RS15345.
- homoserine [cytoplasm] + h+ [periplasmic space] → h+ [cytoplasm] + homoserine [extracellular space]. transport of homoserine [cytosol;extraorganism](secondary antiport), encoded by ACIAD_RS00805 or ACIAD_RS14340.
- l-proline [extracellular space] ⇌ l-proline [cytoplasm]. transport of l-proline [extraorganism;cytosol](passive), encoded by proP or ACIAD_RS04780.
- deoxyadenosine [extracellular space] + h+ [periplasmic space] → h+ [cytoplasm] + deoxyadenosine [cytoplasm]. transport of deoxyadenosine [extraorganism;cytosol](secondary symport), encoded by ACIAD_RS10920.
- beta-d-glucose [extracellular space] ⇌ beta-d-glucose [periplasmic space]. transport of beta-d-glucose [extraorganism;periplasm](passive), encoded by ACIAD_RS13475 or ACIAD_RS07905.
- shikimate [extracellular space] ⇌ shikimate [periplasmic space]. transport of shikimate [extraorganism;periplasm](passive), encoded by ACIAD_RS07905 or ACIAD_RS13475.
- shikimate [periplasmic space] + h+ [periplasmic space] → h+ [cytoplasm] + shikimate [cytoplasm]. transport of shikimate [periplasm;cytosol](secondary symport), encoded by shiA.
- deoxyinosine [extracellular space] + h+ [periplasmic space] → h+ [cytoplasm] + deoxyinosine [cytoplasm]. transport of deoxyinosine [extraorganism;cytosol](secondary symport), encoded by ACIAD_RS10920.
- phosphate [extracellular space] + h2o [cytoplasm] + atp [cytoplasm] → 2 phosphate [cytoplasm] + adp [cytoplasm]. transport of phosphate [extraorganism;cytosol](secondary antiport), encoded by ACIAD_RS05580 and pstC and pstA and pstB.
- l-aspartate [extracellular space] + h+ [periplasmic space] → h+ [cytoplasm] + l-aspartate [cytoplasm]. transport of l-aspartate [extraorganism;cytosol](secondary symport), encoded by gltP.
- pqqh2 [periplasmic space] + gluconate [periplasmic space] → pqq [periplasmic space] + gluconate [cytoplasm]. gluconate permease, encoded by ACIAD_RS02475.
- ethanol-amine [extracellular space] + h+ [periplasmic space] → h+ [cytoplasm] + ethanol-amine [cytoplasm]. transport of ethanol-amine [extraorganism;cytosol](secondary symport), encoded by eat.
- vanillate [extracellular space] + h+ [periplasmic space] ⇌ vanillate [cytoplasm] + h+ [cytoplasm]. transport of vanillate [extraorganism;cytosol](secondary symport), encoded by ACIAD_RS04520.
- pyruvate [extracellular space] ⇌ pyruvate [cytoplasm]. transport of pyruvate [extraorganism;cytosol](passive), no gene assigned.
- octadenoate [extracellular space] + h+ [periplasmic space] ⇌ h+ [cytoplasm] + octadenoate [cytoplasm]. transport of octadenoate [extraorganism;cytosol](secondary symport), encoded by ACIAD_RS03860 or ACIAD_RS06595 or ACIAD_RS12605 or ACIAD_RS15345.
- hexadecanoate [extracellular space] + h+ [periplasmic space] ⇌ h+ [cytoplasm] + hexadecanoate [cytoplasm]. transport of hexadecanoate [extraorganism;cytosol](secondary symport), encoded by ACIAD_RS03860 or ACIAD_RS06595 or ACIAD_RS12605 or ACIAD_RS15345.
- glycine [extracellular space] + h+ [periplasmic space] → h+ [cytoplasm] + glycine [cytoplasm]. transport of glycine [extraorganism;cytosol](secondary symport), encoded by ACIAD_RS00550 or ACIAD_RS12105.
- h+ [periplasmic space] + succinate [extracellular space] → succinate [cytoplasm] + h+ [cytoplasm]. transport of succinate [extraorganism;cytosol](secondary symport), encoded by ACIAD_RS10205.
- coniferyl aldehyde [extracellular space] + h+ [periplasmic space] ⇌ h+ [cytoplasm] + coniferyl aldehyde [cytoplasm]. transport of coniferyl aldehyde [extraorganism;cytosol](secondary symport), encoded by pcaK.
- decanoate [extracellular space] + h+ [periplasmic space] ⇌ h+ [cytoplasm] + decanoate [cytoplasm]. transport of decanoate [extraorganism;cytosol](secondary symport), encoded by ACIAD_RS03860 or ACIAD_RS06595 or ACIAD_RS12605 or ACIAD_RS15345.
- h+ [periplasmic space] + p-hydroxybenzoate [extracellular space] ⇌ h+ [cytoplasm] + p-hydroxybenzoate [cytoplasm]. transport of p-hydroxybenzoate [extraorganism;cytosol](secondary symport), encoded by pcaK.
- na+ [extracellular space] + malonate [extracellular space] ⇌ malonate [cytoplasm] + na+ [cytoplasm]. transport of malonate [extraorganism;cytosol](secondary symport), encoded by madL and madM.
- malonate [extracellular space] + h+ [periplasmic space] ⇌ malonate [cytoplasm] + h+ [cytoplasm]. transport of malonate [extraorganism;cytosol](secondary symport), encoded by ACIAD_RS03260 or ACIAD_RS13355.
- NICOTINAMIDE_NUCLEOTIDE [extracellular space] → NICOTINAMIDE_NUCLEOTIDE [cytoplasm]. transport of nicotinamide nucleotide [extraorganism;cytosol](passive), encoded by pnuC.
- phosphate [cytoplasm] + 4 h+ [periplasmic space] + adp [cytoplasm] ⇌ 3 h+ [cytoplasm] + h2o [cytoplasm] + atp [cytoplasm]. h(+)-transporting atp synthase, encoded by ACIAD_RS00830 and atpB and atpE and ACIAD_RS00845 and ACIAD_RS00850 and atpA and atpG and atpD and ACIAD_RS00870.
- no3- [extracellular space] + h2o [cytoplasm] + atp [cytoplasm] → phosphate [cytoplasm] + no3- [cytoplasm] + adp [cytoplasm]. transport of no3- [extraorganism;cytosol](primary active atp), encoded by ACIAD_RS08815 and ACIAD_RS06765 and ACIAD_RS06775 and ACIAD_RS06770.
- no3- [extracellular space] + h+ [periplasmic space] ⇌ h+ [cytoplasm] + no3- [cytoplasm]. transport of no3- [extraorganism;cytosol](secondary symport), encoded by ACIAD_RS08805.
- quinate [extracellular space] ⇌ quinate [periplasmic space]. transport of quinate [extraorganism;periplasm](passive), encoded by ACIAD_RS07905 or ACIAD_RS13475.
- inosine [extracellular space] + h+ [periplasmic space] ⇌ inosine [cytoplasm] + h+ [cytoplasm]. transport of inosine [extraorganism;cytosol](secondary symport), encoded by ACIAD_RS10920.
- (r)-3-hydroxybutanoate [extracellular space] ⇌ (r)-3-hydroxybutanoate [cytoplasm]. transport of (r)-3-hydroxybutanoate [extraorganism;cytosol](passive), encoded by ACIAD_RS11400.
- lactate [extracellular space] + h+ [periplasmic space] → lactate [cytoplasm] + h+ [cytoplasm]. transport of lactate [extraorganism;cytosol](secondary symport), encoded by lldP.
- lactate [extracellular space] ⇌ lactate [cytoplasm]. transport of lactate [extraorganism;cytosol](passive), no gene assigned.
- uracil [extracellular space] + h+ [periplasmic space] → h+ [cytoplasm] + uracil [cytoplasm]. transport of uracil [extraorganism;cytosol](secondary symport), encoded by ACIAD_RS16405 or rutG or ACIAD_RS00635 or ACIAD_RS03220 or ACIAD_RS03495 or ACIAD_RS05725.
- ethanol [extracellular space] ⇌ ethanol [cytoplasm]. transport of ethanol [extraorganism;cytosol](passive), no gene assigned.
- no2- [cytoplasm] ⇌ no2- [extracellular space]. transport of no2- [cytosol;extraorganism](passive), encoded by ACIAD_RS08300 or ACIAD_RS16255.
- benzylacetate [extracellular space] ⇌ benzylacetate [cytoplasm]. transport of benzylacetate [extraorganism;cytosol](passive), no gene assigned.
- malate [extracellular space] + h+ [periplasmic space] → malate [cytoplasm] + h+ [cytoplasm]. transport of malate [extraorganism;cytosol](secondary symport) TDT family, encoded by ACIAD_RS00130.
- citrate [extracellular space] + h+ [periplasmic space] ⇌ citrate [cytoplasm] + h+ [cytoplasm]. transport of citrate [extraorganism;cytosol](secondary symport), encoded by tcuC or tcuC.
- chlorogenate [extracellular space] → chlorogenate [periplasmic space]. transport of chlorogenate [extraorganism;periplasm](passive), no gene assigned.
- l-phenylalanine [extracellular space] + h+ [periplasmic space] ⇌ h+ [cytoplasm] + l-phenylalanine [cytoplasm]. transport of l-phenylalanine [extraorganism;cytosol](secondary symport), encoded by ACIAD_RS06180 or ACIAD_RS13410.
- undecaprenyl-pyrophosphoryl-murnac-(pentapeptide)-n-acetylglucosamine [cytoplasm] → undecaprenyl diphosphate [cytoplasm] + 0.9208 PEPTIDO_W [extracellular space] + 0.8 d-alanine [extracellular space]. peptidoglycan synthesis, no gene assigned.
- d-alanine [extracellular space] → d-alanine [cytoplasm]. transport of d-alanine [extraorganism;cytosol](passive), encoded by ACIAD_RS00550 or ACIAD_RS12105.
- 0.003 LPS_W [cytoplasm] + 0.2 RNA_W [cytoplasm] + 0.028 PEPTIDO_W [extracellular space] + 0.032 DNA_W [cytoplasm] + 0.002 TRIACYLGLYCEROL_W [cytoplasm] + 0.041 PL_W [cytoplasm] + 0.032 COFACTOR_W [cytoplasm] + 0.633 PROTEIN_W [cytoplasm] + 0.006 WAX-ESTER_W [cytoplasm] + 0.002 AFATTYACID FREE W [cytoplasm] + 40 h2o [cytoplasm] + 0.021 POLYSACCH FREE W [cytoplasm] + 40 atp [cytoplasm] → 40 phosphate [cytoplasm] + 40 adp [cytoplasm]. overall biomass assembly, no gene assigned.
- l-tyrosine [extracellular space] + h+ [periplasmic space] ⇌ l-tyrosine [cytoplasm] + h+ [cytoplasm]. transport of l-tyrosine [extraorganism;cytosol](secondary symport), encoded by ACIAD_RS06180 or ACIAD_RS13410.
- cis-hexadec-7-enoate [extracellular space] + h+ [periplasmic space] ⇌ h+ [cytoplasm] + cis-hexadec-7-enoate [cytoplasm]. transport of cis-hexadec-7-enoate [extraorganism;cytosol](secondary symport), encoded by ACIAD_RS03860 or ACIAD_RS06595 or ACIAD_RS12605 or ACIAD_RS15345.
- h+ [cytoplasm] + na+ [extracellular space] ⇌ na+ [cytoplasm] + h+ [periplasmic space]. transport of na+ [extraorganism;cytosol](secondary antiport), encoded by ACIAD_RS12940.
- pentanoate [extracellular space] + h+ [periplasmic space] ⇌ h+ [cytoplasm] + pentanoate [cytoplasm]. transport of pentanoate [extraorganism;cytosol](secondary symport), encoded by ACIAD_RS03860 or ACIAD_RS06595 or ACIAD_RS12605 or ACIAD_RS15345.
- fe+2 [extracellular space] ⇌ fe+2 [cytoplasm]. transport of fe+2 [extraorganism;cytosol](passive), encoded by feoB or ACIAD_RS06790 or ACIAD_RS02410.
- acetate [extracellular space] ⇌ acetate [cytoplasm]. transport of acetate [extraorganism;cytosol](passive), no gene assigned.
- fe+2 [extracellular space] + h+ [periplasmic space] → h+ [cytoplasm] + fe+2 [cytoplasm]. transport of fe+2 [extraorganism;cytosol](secondary symport), encoded by ACIAD_RS11450.
- l-tryptophan [extracellular space] + h+ [periplasmic space] ⇌ h+ [cytoplasm] + l-tryptophan [cytoplasm]. transport of l-tryptophan [extraorganism;cytosol](secondary symport), encoded by ACIAD_RS06180 or ACIAD_RS13410.
- d-serine [extracellular space] → d-serine [cytoplasm]. transport of d-serine [extraorganism;cytosol](passive), encoded by ACIAD_RS00550 or ACIAD_RS12105.
- 2-aminobenzoate [extracellular space] ⇌ 2-aminobenzoate [cytoplasm]. transport of 2-aminobenzoate [extraorganism;cytosol](passive), no gene assigned.
- dodecanoate [extracellular space] + h+ [periplasmic space] ⇌ h+ [cytoplasm] + dodecanoate [cytoplasm]. transport of dodecanoate [extraorganism;cytosol](secondary symport), encoded by ACIAD_RS03860 or ACIAD_RS06595 or ACIAD_RS12605 or ACIAD_RS15345.
- o2 [extracellular space] ⇌ o2 [cytoplasm]. transport of o2 [extraorganism;cytosol](passive), no gene assigned.
- propionate [extracellular space] ⇌ propionate [cytoplasm]. transport of propionate [extraorganism;cytosol](passive), no gene assigned.
- guanosine [extracellular space] + h+ [periplasmic space] → guanosine [cytoplasm] + h+ [cytoplasm]. transport of guanosine [extraorganism;cytosol](secondary symport), encoded by ACIAD_RS10920.
- toluene [extracellular space] + h2o [cytoplasm] + atp [cytoplasm] → phosphate [cytoplasm] + toluene [cytoplasm] + adp [cytoplasm]. transport of toluene [extraorganism;cytosol](primary active atp), encoded by ACIAD_RS14700 and mlaD and mlaE and ACIAD_RS14715.
- sorbate [extracellular space] + h+ [periplasmic space] ⇌ h+ [cytoplasm] + sorbate [cytoplasm]. transport of sorbate [extraorganism;cytosol](secondary symport), encoded by ACIAD_RS03860 or ACIAD_RS06595 or ACIAD_RS12605 or ACIAD_RS15345.
- h+ [periplasmic space] + pimelate [extracellular space] ⇌ h+ [cytoplasm] + pimelate [cytoplasm]. transport of pimelate [extraorganism;cytosol](secondary symport), encoded by ACIAD_RS07805.
- benzoate [extracellular space] ⇌ benzoate [periplasmic space]. transport of benzoate [extraorganism;periplasm](passive), encoded by benP.
- h+ [periplasmic space] + benzoate [periplasmic space] → benzoate [cytoplasm] + h+ [cytoplasm]. transport of benzoate [periplasm;cytosol](secondary symport) irreversible, encoded by benE or ACIAD_RS09125.
- h+ [periplasmic space] + benzoate [periplasmic space] ⇌ benzoate [cytoplasm] + h+ [cytoplasm]. transport of benzoate [periplasm;cytosol](secondary symport) reversible, encoded by benK or ACIAD_RS08370.
- o2 [cytoplasm] + 4 h+ [cytoplasm] + 2 ubiquinol(40) [cytoplasm] → 2 ubiquinone(40) [cytoplasm] + 2 h2o [cytoplasm] + 4 h+ [periplasmic space]. cytochrome oxidase bd, encoded by ACIAD_RS10475 and cydB.
- suberate [extracellular space] + h+ [periplasmic space] ⇌ suberate [cytoplasm] + h+ [cytoplasm]. transport of suberate [extraorganism;cytosol](secondary symport), encoded by ACIAD_RS07805.